Organism: Brucella melitensis biotype 2 (strain ATCC 23457)

Member: 7-cyano-7-deazaguanine synthase, gene queC (BMEA_A2029), UniProt C0RFL5, EC 6.3.4.20
  7-carboxy-7-carbaguanine + NH4(+) + 2 ATP => 7-cyano-7-carbaguanine + 2 AMP + 2 diphosphate + 2 H(+) [RHEA:27982]
  7-carboxy-7-carbaguanine + ATP + H(+) => 7-carboxyadenylyl-7-carbaguanine + diphosphate [RHEA:85175]
  7-carboxyadenylyl-7-carbaguanine + NH4(+) => 7-amido-7-carbaguanine + AMP + 2 H(+) [RHEA:85179]
  7-amido-7-carbaguanine + ATP => 7-iminomethyladenylyl-7-carbaguanine + diphosphate [RHEA:85183]
  7-iminomethyladenylyl-7-carbaguanine => 7-cyano-7-carbaguanine + AMP + H(+) [RHEA:85187]
  Cofactors: Zn(2+)
  Evidence for the pathway: by sequence model

Pathway: 7-cyano-7-deazaguanine biosynthesis (purine metabolism) in Brucella melitensis biotype 2 (strain ATCC 23457).
